Data on one enzyme class from the literature (BRENDA) (part 2 of 8)
Reaction: (7R)-7-(4-carboxybutanamido)cephalosporanate + H2O = (7R)-7-aminocephalosporanate + Glutarate

Substrates and products (continued):
- glutaryl-7-aminocephalosporanic acid + H2O -> 7-aminocephalosporanic acid + glutarate; Pseudomonas sp. SY-77-1, Pseudomonas sp. [Sio 2003, Ishii 1995]
- glutaryl-7-aminocephalosporanic acid + H2O -> 7-aminocephalosporanic acid + glutarate (GL-7-ACA); Pseudomonas sp. N176 [Conti 2015]
- glutaryl-7-aminocephalosporanic acid + H2O -> 7-aminocephalosporanic acid + glutarate (activity assay); Pseudomonas sp. [Volonte 2008]
- glutaryl-7-aminocephalosporanic acid + H2O -> 7-aminocephalosporanic acid + glutarate (double mutant H296S/H309S exhibits 22fold enhanced specificity and reactivity for cephalosporin C over the natural substrate glutaryl-7-aminocephalosporanic acid); Pseudomonas sp. [Anandan 2010]
- glutaryl-7-aminocephalosporanic acid + H2O -> glutarate + 7-aminocephalosporanate (9.9% activity with 5 mM substrate compared to glutaryl-7-aminocephalosporanic acid); Pseudomonas sp. [Rosini 2012]
- glutaryl-7-aminocephalosporanic acid + H2O <=> 7-aminocephalosporanate + glutarate (rate of synthesis is fold slower than rate of synthesis); Brevundimonas diminuta, Brevundimonas diminuta N176 [Aramori 1992]
- glutaryl-7-aminocephalosporanic acid + H2O <=> 7-aminocephalosporanate + glutarate (rate of synthesis is slower than rate of hydrolysis); Pseudomonas sp., Brevibacillus laterosporus, Brevibacillus laterosporus J1 [Aramori 1992]
- glutaryl-7-aminodesacetoxycephalosporanic acid + H2O -> glutarate + 7-aminodesacetoxycephalosporanate (71.5% activity with 5 mM substrate compared to glutaryl-7-aminocephalosporanic acid); Pseudomonas sp. [Rosini 2012]
- glutaryl-alanyl-proline + H2O -> glutarate + alanyl-proline; Pseudomonas sp. [Yin 2011]
- glutaryl-aminopenicillanic acid + H2O -> glutarate + aminopenicillanic acid (wild-type enzyme shows 90.6% of the activity with glutaryl-7-aminocephalosporanic acid); Pseudomonas sp. [Zhang 2005]
- glutaryl-D-Phe-Gly + H2O -> glutarate + D-Phe-Gly (about 25% activity with 50 mM substrate compared to glutaryl-7-aminocephalosporanic acid); Pseudomonas sp. [Rosini 2012]
- glutaryl-deacetoxy-7-aminocephalosporanic acid + H2O -> deacetoxycephalosporanic acid + glutarate (activity is 2.94fold higher than with glutaryl-7-aminocephalosporanic acid); Pseudomonas nitroreducens, Pseudomonas nitroreducens CCRC 11041 [Chen 1995]
- glutaryl-EGDPPDLADQG + H2O -> glutarate + EGDPPDLADQG; Pseudomonas sp. [Yin 2011]
- glutaryl-gamma-Glu-Cys-Gly + H2O -> glutarate + gamma-Glu-Cys-Gly; Pseudomonas sp. [Yin 2011]
- glutaryl-GDAADAADKG + H2O -> glutarate + GDAADAADKG; Pseudomonas sp. [Yin 2011]
- glutaryl-GDPP + H2O -> glutarate + GDPP (substrate with highest catalytic efficiency); Pseudomonas sp. [Yin 2011]
- glutaryl-GDPPDLADQG + H2O -> glutarate + GDPPDLADQG; Pseudomonas sp. [Yin 2011]
- glutaryl-GGGGAA + H2O -> glutarate + GGGGAA; Pseudomonas sp. [Yin 2011]
- glutaryl-GGGGGK + H2O -> glutarate + GGGGGK; Pseudomonas sp. [Yin 2011]
- glutaryl-glycine + H2O -> glutarate + glycine; Pseudomonas sp. [Yin 2011]
- glutaryl-glycine + H2O -> glutarate + glycine (less than 5% activity with 50 mM substrate compared to glutaryl-7-aminocephalosporanic acid); Pseudomonas sp. [Rosini 2012]
- glutaryl-glycyl-L-proline + H2O -> glutarate + glycyl-L-proline; Pseudomonas sp. [Yin 2011]
- glutaryl-glycyl-proline + H2O -> glutarate + glycylproline; Pseudomonas sp. [Yin 2011]
- glutaryl-L-Ala + H2O -> glutarate + L-Ala (about 25% activity with 50 mM substrate compared to glutaryl-7-aminocephalosporanic acid); Pseudomonas sp. [Rosini 2012]
- glutaryl-L-Phe + H2O -> glutarate + L-Phe (about 10% activity with 50 mM substrate compared to glutaryl-7-aminocephalosporanic acid); Pseudomonas sp. [Rosini 2012]
- glutaryl-L-Phe-Gly + H2O -> glutarate + L-Phe-Gly (about 50% activity with 50 mM substrate compared to glutaryl-7-aminocephalosporanic acid); Pseudomonas sp. [Rosini 2012]
- glutaryl-tryptophan + H2O -> glutarate + tryptophan; Pseudomonas sp. [Yin 2011]
- glutarylaniline + H2O -> glutarate + aniline; Pseudomonas sp. [Yin 2011]
- L-gamma-glutamyl p-nitroanilide + H2O -> L-glutamate + p-nitroaniline; Pseudomonas sp., Pseudomonas sp. V22, Pseudomonas nitroreducens, Pseudomonas nitroreducens CCRC 11041 [Ishiye 1992, Lee 1998]
- N-acetyl cephalosporin C + H2O -> acetate + cephalosporin C (activity is 1% of the activity with glutaryl-7-aminocephalosporanic acid); Brevundimonas diminuta, Brevundimonas diminuta N176 [Aramori 1992]
- N-glutaryl-D-alanine methyl ester + H2O -> glutarate + D-alanine methyl ester (2.2% of the activity with glutaryl-7-aminocephalosporanic acid); unidentified [Raimondi 2003]
- N-glutaryl-D-phenylalanine + H2O -> glutarate + D-Phe (2% of the activity with glutaryl-7-aminocephalosporanic acid); unidentified [Raimondi 2003]
- N-glutaryl-D-phenylalanine methyl ester + H2O -> glutarate + D-phenylalanine methyl ester (4.5% of the activity with glutaryl-7-aminocephalosporanic acid); unidentified [Raimondi 2003]
- N-glutaryl-D-phenylglycine + H2O -> glutarate + D-phenylglycine (1.1% of the activity with glutaryl-7-aminocephalosporanic acid); unidentified [Raimondi 2003]
- N-glutaryl-D-phenylglycine methyl ester + H2O -> glutarate + D-phenylglycine methyl ester (0.23% of the activity with glutaryl-7-aminocephalosporanic acid); unidentified [Raimondi 2003]
- N-glutaryl-L-Ala + H2O -> glutarate + L-Ala (2.7% of the activity with glutaryl-7-aminocephalosporanic acid); unidentified [Raimondi 2003]
- N-glutaryl-L-alanine methyl ester + H2O -> glutarate + L-alanine methyl ester (25% of the activity with glutaryl-7-aminocephalosporanic acid); unidentified [Raimondi 2003]
- N-glutaryl-L-phenylalanine + H2O -> glutarate + L-Phe (2.5% of the activity with glutaryl-7-aminocephalosporanic acid); unidentified [Raimondi 2003]
- N-glutaryl-L-phenylalanine methyl ester + H2O -> glutarate + L-phenylalanine methyl ester (15.7% of the activity with glutaryl-7-aminocephalosporanic acid); unidentified [Raimondi 2003]
- N-glutaryl-L-phenylglycine + H2O -> glutarate + L-phenylglycine (7.5% of the activity with glutaryl-7-aminocephalosporanic acid); unidentified [Raimondi 2003]
- N-glutaryl-L-phenylglycine methyl ester + H2O -> glutarate + L-phenylglycine methyl ester (59.3% of the activity with glutaryl-7-aminocephalosporanic acid); unidentified [Raimondi 2003]
- N-glutarylglycine methyl ester + H2O -> glutarate + glycine methyl ester (9.7% of the activity with glutaryl-7-aminocephalosporanic acid); unidentified [Raimondi 2003]
- penicillin G + H2O -> (2R,4S)-2-[(R)-carboxy[(phenylacetyl)amino]methyl]-5,5-dimethyl-1,3-thiazolidine-4-carboxylic acid (low activity); Pseudomonas sp. 130 [Li 1999]
- pentanoyl-7-aminocephalosporanic acid + H2O -> pentanoate + 7-aminocephalosporanate (about 2.4% activity with 5 mM substrate compared to glutaryl-7-aminocephalosporanic acid); Pseudomonas sp. [Rosini 2012]
- succinyl-7-aminocephalosporanic acid + H2O -> 7-aminocephalosporanate + succinate; Pseudomonas sp. [Yin 2011]
- succinyl-7-aminocephalosporanic acid + H2O -> 7-aminocephalosporanate + succinate (activity is 32% of the activity with glutaryl-7-aminocephalosporanic acid); Brevundimonas diminuta, Brevundimonas diminuta N176 [Aramori 1992]
- succinyl-7-aminocephalosporanic acid + H2O -> 7-aminocephalosporanic acid + succinate (activity is 6.1% of the activity with glutaryl-7-aminocephalosporanic acid); Brevibacillus laterosporus, Brevibacillus laterosporus J1 [Aramori 1992]
- succinyl-7-aminocephalosporanic acid + H2O -> 7-aminocephalosporanic acid + succinate (activity is 9.9fold higher than with glutaryl-7-aminocephalosporanic acid); Pseudomonas sp. [Aramori 1992]
- succinyl-7-aminocephalosporanic acid + H2O -> succinate + 7-aminocephalosporanate (25.8% activity with 5 mM substrate compared to glutaryl-7-aminocephalosporanic acid); Pseudomonas sp. [Rosini 2012]

Activators (+):
- is activated through two steps of intramolecular autoproteolysis, the first mediated by a serine residue, and the second by a glutamate, which releases the pro-segment and produces the active enzyme; Pseudomonas sp. GK16 [Cho 2009]
- D-glucose (9% increase of activity in the presence of glucose); Achromobacter xylosoxidans [Nupura 2008]
- galactose (22% increase of activity in the presence of galactose); Achromobacter xylosoxidans [Nupura 2008]
- Glutaric acid (inducer for cephalosporin acylase synthesis); Pseudomonas sp., Pseudomonas putida, Brevibacillus laterosporus, Sphingomonas paucimobilis, Aeromonas sp., Flavobacterium sp., Brevundimonas diminuta, Achromobacter xylosoxidans, Pseudomonas nitroreducens, Rhizobium viscosum [Sonawane 2006]
- monopotassium anthroquinone 1,8-di-sulfonate; Paecilomyces sp. (in: Eurotiomycetes) [Sonawane 2006]
- N-isobutoxycarbomyl cephalosporin C; Paecilomyces sp. (in: Eurotiomycetes) [Sonawane 2006]

Inhibitors (-):
- effects of the competitive inhibitors on the catalysis and immobilization of cephalosporin C acylase, mechanism of competitive inhibition, overview; Pseudomonas sp. SE83 [Luo 2018]
- nitrogen sources have a repressive effect on enzyme activity; Achromobacter xylosoxidans [Nupura 2008]
- (7R)-7-(4-carboxybutanamido)cephalosporanate (inhibition of mutant M165alphaS/H57betaS/H70betaS, no inhibition of wild-type enzyme and mutant H57betaS/H70betaS); Pseudomonas sp. [Golden 2013]
- (7R)-7-(4-carboxybutanamido)cephalosporanate (substrate inhibition); Pseudomonas sp. [Conti 2014]
- (7R)-7-aminocephalosporanate (product inhibition); Pseudomonas sp. [Conti 2014]
- 6-aminopenicillanic acid (6-APA, a noncompetitive inhibitor); Pseudomonas sp. SE83 [Luo 2018]
- 7-aminocephalosporanate (20 mM, 81% inhibition); Pseudomonas nitroreducens [Lee 1998]
- 7-aminocephalosporanate (competitive); Brevibacillus laterosporus, Brevundimonas diminuta, Pseudomonas sp. [Aramori 1992]
- 7-aminocephalosporanic acid (product inhibition, competitive inhibitor); Pseudomonas sp. SE83 [Zhu 2011]
- 7beta-3-bromopropionyl aminocephalosporanic acid (Trp4 of the beta-subunit is alkylated); Pseudomonas sp. 130 [Huang 2002]
- 7beta-bromoacetyl amino cephalosporanic acid (inhibits and alkylates the enzyme. The enzyme labeled with 7beta-bromoacetyl amino cephalosporanic acid is inactive at room temperature, but in the process of crystallization at 18°C it catalyzes the hydrolysis of 7beta-bromoacetyl amino cephalosporanic acid.. In crystals, 7-aminocephalosporanic acid is released but the acetic acid still binds with Trp-beta4, and as a result, the enzyme remains inactive); Pseudomonas sp. 130 [Zhang 2004]
- 7beta-bromoacetyl aminocephalosporanic acid (Trp4 of the beta-subunit is alkylated); Pseudomonas sp. 130 [Huang 2002]
- acetate; Pseudomonas sp. SE83 [Luo 2018]
- bicarbonate; Pseudomonas sp. SE83 [Luo 2018]
- Butyrate; Pseudomonas sp. SE83 [Luo 2018]
- Ca2+; Brevundimonas diminuta [Ma 2015]
- cephalosporin C (20 mM, 28% inhibition); Pseudomonas nitroreducens [Lee 1998]
- cephalosporin C (substrate inhibition); Pseudomonas sp. [Conti 2014]
- EDTA (5 mM, 27% inhibition); Brevundimonas diminuta [Aramori 1992]
- ethanolamine; Pseudomonas sp. SE83 [Luo 2018]
- formate; Pseudomonas sp. SE83 [Luo 2018]
- glucosamine; Pseudomonas sp. SE83 [Luo 2018]
- Glutarate (competitive); Brevibacillus laterosporus, Brevundimonas diminuta, Pseudomonas sp. [Aramori 1992]
- Glutaric acid; Pseudomonas nitroreducens [Chen 1995]
- Glutaric acid (20 mM, 28% loss of activity); Pseudomonas nitroreducens [Lee 1998]
- glutaryl-7-aminocephalosporanic acid (substrate inhibition); Pseudomonas sp. [Rosini 2012]
- glutaryl-7-aminocephalosporanic acid (substrate inhibition of wild-type enzyme and mutant H57betaS/H70betaS/F72betaR, but not of mutants H57betaS/H70betaS and H57betaS/H70betaS/L154betaY); Pseudomonas sp. N176 [Conti 2015]
- Lactate; Pseudomonas sp. SE83 [Luo 2018]
- Mg2+; Brevundimonas diminuta [Ma 2015]
- PCMB; Pseudomonas sp. [Yamada 1996]
- PCMB (5 mM, 10% inhibition); Pseudomonas sp. [Aramori 1992]
- PCMB (92% inhibition at 1 mM, 96% inhibition at 1 mM); Brevundimonas diminuta [Aramori 1992]
- PMSF (10% inhibition at 1 mM, 22% inhibition at 5 mM); Brevibacillus laterosporus [Aramori 1992]
- PMSF (5 mM, 38% inhibition); Brevundimonas diminuta [Aramori 1992]
- propionate; Pseudomonas sp. SE83 [Luo 2018]
- Pyridine; Pseudomonas sp. SE83 [Luo 2018]
- succinyl-7-aminocephalosporanic acid (20 mM, 23% loss of activity); Pseudomonas nitroreducens [Lee 1998]

Ki:
- inhibition kinetics; Pseudomonas sp. SE83 [Luo 2018]
- 0.102 mM for PCMB; Pseudomonas sp. [Yamada 1996]
- 0.87 mM for 7beta-bromoacetyl aminocephalosporanic acid (pH 8.0, 37°C, beta-subunit mutant W4Y); Pseudomonas sp. 130 [Huang 2002]
- 1 mM for (7R)-7-(4-carboxybutanamido)cephalosporanate (recombinant mutant M165alphaS/H57betaS/H70betaS, pH 8.0, 25°C); Pseudomonas sp. [Golden 2013]
- 1 mM for (7R)-7-aminocephalosporanate (recombinant mutant H57betaS/H70betaS/I176betaT, pH 8.0, 25°C); Pseudomonas sp. [Conti 2014]
- 1.4 mM for 7-aminocephalosporanate; Brevundimonas diminuta [Aramori 1992]
- 10 mM for Glutarate; Pseudomonas sp. [Aramori 1992]
- 14 mM for 7beta-3-bromopropionyl aminocephalosporanic acid (pH 8.0, 37°C, wild-type enzyme); Pseudomonas sp. 130 [Huang 2002]
- 2 mM for (7R)-7-aminocephalosporanate (recombinant mutant H57betaS/H70betaS/R24betaP, pH 8.0, 25°C); Pseudomonas sp. [Conti 2014]
- 2 mM for 7-aminocephalosporanate; Brevibacillus laterosporus [Aramori 1992]
- 2.3 mM for 7-aminocephalosporanate; Pseudomonas sp. [Aramori 1992]
- 2.5 mM for Glutarate; Brevundimonas diminuta [Aramori 1992]
- 20 mM for 7beta-3-bromopropionyl aminocephalosporanic acid (pH 8.0, 37°C, beta-subunit mutant W4Y); Pseudomonas sp. 130 [Huang 2002]
- 21 mM for (7R)-7-(4-carboxybutanamido)cephalosporanate (recombinant mutant H57betaS/H70betaS/I176betaT, pH 8.0, 25°C); Pseudomonas sp. [Conti 2014]
- 21 mM for (7R)-7-(4-carboxybutanamido)cephalosporanate (wild-type enzyme, pH 8.0, 25°C); Pseudomonas sp. [Conti 2014]
- 21 mM for glutaryl-7-aminocephalosporanic acid (pH 8.0, 25°C, recombinant wild-type enzyme); Pseudomonas sp. N176 [Conti 2015]
- 21 mM for glutaryl-7-aminocephalosporanic acid (wild type enzyme, at pH 8.0 and 25°C); Pseudomonas sp. [Rosini 2012]
- 33 mM for (7R)-7-(4-carboxybutanamido)cephalosporanate (recombinant mutant H57betaS/H70betaS/I176betaQ, pH 8.0, 25°C); Pseudomonas sp. [Conti 2014]
- 5.4 mM for 7beta-bromoacetyl aminocephalosporanic acid (pH 8.0, 37°C, beta-subunit mutant W4H); Pseudomonas sp. 130 [Huang 2002]
- 5.4 mM for 7beta-bromoacetyl aminocephalosporanic acid (pH 8.0, 37°C, beta-subunit mutant W4T); Pseudomonas sp. 130 [Huang 2002]
- 5.5 mM for 7beta-bromoacetyl aminocephalosporanic acid (pH 8.0, 37°C, wild-type enzyme); Pseudomonas sp. 130 [Huang 2002]
- 53 mM for Glutarate; Brevibacillus laterosporus [Aramori 1992]
- 6.3 mM for (7R)-7-(4-carboxybutanamido)cephalosporanate (recombinant mutant H57betaS/H70betaS/F72betaR, pH 8.0, 25°C); Pseudomonas sp. [Conti 2014]
- 6.3 mM for 7beta-bromoacetyl aminocephalosporanic acid (pH 8.0, 37°C, beta-subunit mutant W4F); Pseudomonas sp. 130 [Huang 2002]
- 6.3 mM for glutaryl-7-aminocephalosporanic acid (pH 8.0, 25°C, recombinant mutant H57betaS/H70betaS/F72betaR); Pseudomonas sp. N176 [Conti 2015]
- 6.4 mM for 7beta-bromoacetyl aminocephalosporanic acid (pH 8.0, 37°C, beta-subunit mutant W4A); Pseudomonas sp. 130 [Huang 2002]
- 6.8 mM for 7beta-bromoacetyl aminocephalosporanic acid (pH 8.0, 37°C, beta-subunit mutant W4L); Pseudomonas sp. 130 [Huang 2002]
- 6.9 mM for cephalosporin C (recombinant mutant H57betaS/H70betaS/L154betaY/M165alphaS, pH 8.0, 25°C); Pseudomonas sp. [Conti 2014]
- 65 mM for (7R)-7-(4-carboxybutanamido)cephalosporanate (recombinant mutant H57betaS/H70betaS/I176betaK, pH 8.0, 25°C); Pseudomonas sp. [Conti 2014]
- 77 mM for cephalosporin C (recombinant mutant H57betaS/H70betaS/I176betaT, pH 8.0, 25°C); Pseudomonas sp. [Conti 2014]

KM:
- Michaelis constant (Km) and maximum reaction velocity (Vmax) for the free and immobilized enzyme are calculated according to Lineweaver-Burk plots; Pseudomonas sp. [Wei 2015]
- Michaelis-Menten kinetics of free and immobilized wild-type and mutant enzymes, overview; Pseudomonas sp. [Luo 2014]
- kinetics of wild-type and mutant enzymes with cephalosporin C, overview; Pseudomonas sp. [Conti 2014]
- substrate binding to the protein surface follows a Langmuir model resulting in binding constants K = 7.4 and 9.2 mM for wild-type and mutant M6 enzymes, respectively, which are similar to the experimentally determined Michaelis constants, thermodynamics, overview; Pseudomonas sp. N176 [Ferrario 2019]
- the apparent Km value of CPC acylase increases and Vmax is almost unaffected in the presence of 7-aminocephalosporanic acid; Pseudomonas sp. SE83 [Zhu 2011]
- 0.016 mM for glutaryl-7-aminocephalosporanic acid (pH 7.5, 37°C, mutant enzyme N266H); Pseudomonas sp. [Otten 2002]
- 0.031 mM for glutaryl-7-aminocephalosporanic acid (pH 7.5, 37°C, wild-type enzyme); Pseudomonas sp. SY-77-1 [Sio 2003]
- 0.031 mM for glutaryl-7-aminocephalosporanic acid (wild-type enzyme); Pseudomonas sp. SY-77-1 [Otten 2004]
- 0.033 mM for glutaryl-7-aminocephalosporanic acid (pH 7.5, 37°C, wild-type enzyme); Pseudomonas sp. [Otten 2002]
- 0.038 mM for glutaryl-7-aminocephalosporanic acid (pH 7.5, 37°C, mutant enzyme F375C); Pseudomonas sp. SY-77-1 [Sio 2003]
- 0.04 mM for glutaryl-7-aminocephalosporanic acid (mutant enzyme N266H); Pseudomonas sp. [Otten 2007]
- 0.041 mM for (7R)-7-(4-carboxybutanamido)cephalosporanate (pH 8.5, 37°C, free mutant enzyme); Pseudomonas sp. [Luo 2014]
- 0.042 mM for glutaryl-7-aminocephalosporanic acid (wild type enzyme); Pseudomonas sp. [Otten 2007]
- 0.043 mM for (7R)-7-(4-carboxybutanamido)cephalosporanate (pH 8.5, 37°C, free wild-type enzyme); Pseudomonas sp. [Luo 2014]
- 0.043 mM for glutaryl-7-aminocephalosporanic acid (pH 7.5, 37°C, mutant enzyme M271V/Q291K/T374S); Pseudomonas sp. [Otten 2002]
- 0.0438 mM for (7R)-7-(4-carboxybutanamido)cephalosporanate (pH 8.5, 37°C, immobilized mutant enzyme); Pseudomonas sp. [Luo 2014]
- 0.044 mM for glutaryl-7-aminocephalosporanic acid (mutant enzyme N266H); Pseudomonas sp. SY-77-1 [Otten 2004]
- 0.048 mM for glutaryl-7-aminocephalosporanic acid (pH 7.5, 37°C, mutant enzyme F229L); Pseudomonas sp. [Otten 2002]
- 0.0484 mM for (7R)-7-(4-carboxybutanamido)cephalosporanate (pH 8.5, 37°C, immobilized wild-type enzyme); Pseudomonas sp. [Luo 2014]
- 0.066 mM for glutaryl-7-aminocephalosporanic acid (pH 7.5, 37°C, mutant enzyme F375G); Pseudomonas sp. SY-77-1 [Sio 2003]
- 0.07 mM for glutaryl-7-aminocephalosporanic acid (pH 7.5, 37°C, mutant enzyme F375A); Pseudomonas sp. SY-77-1 [Sio 2003]
- 0.07 mM for glutaryl-7-aminocephalosporanic acid (pH 7.5, 37°C, mutant enzyme F375S); Pseudomonas sp. SY-77-1 [Sio 2003]
- 0.075 mM for glutaryl-7-aminocephalosporanic acid (mutant enzyme N266S); Pseudomonas sp. SY-77-1 [Otten 2004]
- 0.08 mM for glutaryl-7-aminocephalosporanic acid (mutant enzyme Y178H); Pseudomonas sp. [Otten 2007]
- 0.08 mM for glutaryl-7-aminocephalosporanic acid (mutant enzyme Y178H/N266H); Pseudomonas sp. [Otten 2007]
- 0.08 mM for glutaryl-7-aminocephalosporanic acid (mutant enzyme Y178H/N266Q/F375L); Pseudomonas sp. [Otten 2007]
- 0.08 mM for glutaryl-7-aminocephalosporanic acid (pH 7.5, 37°C, mutant enzyme F375Y); Pseudomonas sp. SY-77-1 [Sio 2003]
- 0.09 mM for glutaryl-7-aminocephalosporanic acid (pH 7.5, 37°C, mutant enzyme F375T); Pseudomonas sp. SY-77-1 [Sio 2003]
- 0.094 mM for glutaryl-7-aminocephalosporanic acid (pH 7.5, 37°C, mutant enzyme N266S); Pseudomonas sp. [Otten 2002]
- 0.1 mM for glutaryl-7-aminocephalosporanic acid (mutant enzyme N266F); Pseudomonas sp. SY-77-1 [Otten 2004]
- 0.1 mM for glutaryl-7-aminocephalosporanic acid (pH 7.5, 37°C, mutant enzyme F375I); Pseudomonas sp. SY-77-1 [Sio 2003]
- 0.1 mM for glutaryl-7-aminocephalosporanic acid (pH 7.5, 37°C, mutant enzyme F375V); Pseudomonas sp. SY-77-1 [Sio 2003]
- 0.11 mM for glutaryl-7-aminocephalosporanic acid (mutant enzyme N266Y); Pseudomonas sp. SY-77-1 [Otten 2004]
- 0.11 mM for glutaryl-7-aminocephalosporanic acid (pH 7.5, 37°C, mutant enzyme F375H); Pseudomonas sp. SY-77-1 [Sio 2003]
- 0.12 mM for glutaryl-7-aminocephalosporanic acid (mutant enzyme N266Q); Pseudomonas sp. SY-77-1, Pseudomonas sp. [Otten 2004, Otten 2007]
- 0.14 mM for adipyl-7-aminodeacetoxycephalosporanic acid (mutant enzyme N266H); Pseudomonas sp. SY-77-1 [Otten 2004]
- 0.14 mM for adipyl-7-aminodesacetoxycephalosporanic acid (mutant enzyme N266H); Pseudomonas sp. [Otten 2007]
- 0.14 mM for adipyl-7-aminodesacetoxycephalosporanic acid (pH 7.5, 37°C, mutant enzyme N266H); Pseudomonas sp. [Otten 2002]
- 0.15 mM for glutaryl-7-aminocephalosporanic acid (pH 8.0, 37°C, mutant enzyme Y126F); Brevibacillus laterosporus [Yau 2006]
- 0.16 mM for adipyl-7-aminocephalosporanic acid (pH 7.5, 37°C, mutant enzyme F375G); Pseudomonas sp. SY-77-1 [Sio 2003]
- 0.16 mM for glutaryl-7-aminocephalosporanic acid (mutant enzyme N266C); Pseudomonas sp. SY-77-1 [Otten 2004]
- 0.17 mM for adipyl-7-aminocephalosporanic acid (pH 7.5, 37°C, mutant enzyme F375C); Pseudomonas sp. SY-77-1 [Sio 2003]
- 0.17 mM for adipyl-7-aminodesacetoxycephalosporanic acid (mutant enzyme N266Q/F375L); Pseudomonas sp. [Otten 2007]
- 0.17 mM for adipyl-7-aminodesacetoxycephalosporanic acid (mutant enzyme Y178H/N266M); Pseudomonas sp. [Otten 2007]
- 0.17 mM for glutaryl-7-aminocephalosporanic acid (mutant enzyme F375M); Pseudomonas sp. [Otten 2007]
- 0.17 mM for glutaryl-7-aminocephalosporanic acid (mutant enzyme N266M); Pseudomonas sp. SY-77-1, Pseudomonas sp. [Otten 2004, Otten 2007]
- 0.17 mM for glutaryl-7-aminocephalosporanic acid (mutant enzyme N266Q/F375L); Pseudomonas sp. [Otten 2007]
- 0.17 mM for glutaryl-7-aminocephalosporanic acid (pH 7.5, 37°C, mutant enzyme F375M); Pseudomonas sp. SY-77-1 [Sio 2003]
- 0.18 mM for glutaryl-7-aminocephalosporanic acid (mutant enzyme N266W); Pseudomonas sp. SY-77-1 [Otten 2004]
- 0.18 mM for glutaryl-7-aminocephalosporanic acid (pH 7.5, 37°C, mutant enzyme F375N); Pseudomonas sp. SY-77-1 [Sio 2003]
- 0.19 mM for adipyl-7-aminodesacetoxycephalosporanic acid (mutant enzyme Y178H/N266H); Pseudomonas sp. [Otten 2007]
- 0.19 mM for glutaryl-7-aminocephalosporanic acid (pH 8.0, 37°C, wild-type enzyme); Brevibacillus laterosporus [Yau 2006]
- 0.2 mM for glutaryl-7-aminocephalosporanic acid (pH 7.5, 37°C, mutant enzyme F375E); Pseudomonas sp. SY-77-1 [Sio 2003]
- 0.21 mM for glutaryl-7-aminocephalosporanic acid (pH 8.0, 37°C, wild-type enzyme); Pseudomonas sp. 130 [Huang 2002]
- 0.22 mM for glutaryl-7-aminocephalosporanic acid (pH 7.5, 37°C, mutant enzyme F375D); Pseudomonas sp. SY-77-1 [Sio 2003]
- 0.26 mM for glutaryl-7-aminocephalosporanic acid (mutant enzyme F375L); Pseudomonas sp. [Otten 2007]
- 0.26 mM for glutaryl-7-aminocephalosporanic acid (mutant enzyme N266A); Pseudomonas sp. SY-77-1 [Otten 2004]
- 0.26 mM for glutaryl-7-aminocephalosporanic acid (pH 7.5, 37°C, mutant enzyme F375L); Pseudomonas sp. SY-77-1 [Sio 2003]
- 0.27 mM for glutaryl-7-aminocephalosporanic acid (pH 7.5, 37°C, mutant enzyme F375L); Pseudomonas sp. [Otten 2002]
- 0.28 mM for adipyl-7-aminodesacetoxycephalosporanic acid (mutant enzyme Y178H/N266Q/F375L); Pseudomonas sp. [Otten 2007]
- 0.29 mM for glutaryl-7-aminocephalosporanic acid (mutant enzyme N266E); Pseudomonas sp. SY-77-1 [Otten 2004]
- 0.3 mM for glutaryl-7-aminocephalosporanic acid (mutant enzyme Y178H/N266M); Pseudomonas sp. [Otten 2007]
- 0.33 mM for adipyl-7-aminodeacetoxycephalosporanic acid (mutant enzyme N266M); Pseudomonas sp. SY-77-1 [Otten 2004]
- 0.33 mM for adipyl-7-aminodesacetoxycephalosporanic acid (mutant enzyme N266M); Pseudomonas sp. [Otten 2007]
- 0.33 mM for glutaryl-7-aminocephalosporanic acid (pH 8.0, 37°C, beta-subunit mutant W4A); Pseudomonas sp. 130 [Huang 2002]
- 0.33 mM for glutaryl-7-aminocephalosporanic acid (pH 8.0, 37°C, beta-subunit mutant W4Y); Pseudomonas sp. 130 [Huang 2002]
- 0.35 mM for glutaryl-GDPP (at 37°C, pH not specified in the publication); Pseudomonas sp. [Yin 2011]
- 0.36 mM for glutaryl-7-aminocephalosporanic acid (pH 8.0, 37°C, beta-subunit mutant W4T); Pseudomonas sp. 130 [Huang 2002]
- 0.37 mM for glutaryl-7-aminocephalosporanic acid (pH 8.0, 37°C, beta-subunit mutant W4F); Pseudomonas sp. 130 [Huang 2002]
- 0.37 mM for glutaryl-7-aminocephalosporanic acid (pH 8.0, 37°C, beta-subunit mutant W4L); Pseudomonas sp. 130 [Huang 2002]
- 0.4 mM for (7R)-7-(4-carboxybutanamido)cephalosporanate (recombinant mutant H57betaS/H70betaS/F58betaD, pH 8.0, 37°C); Pseudomonas sp. [Conti 2014]
- 0.4 mM for glutaryl-7-aminocephalosporanic acid (pH 8.0, 37°C, beta-subunit mutant W4H); Pseudomonas sp. 130 [Huang 2002]
- 0.4 mM for glutaryl-GDAADAADKG (at 37°C, pH not specified in the publication); Pseudomonas sp. [Yin 2011]
- 0.41 mM for (7R)-7-(4-carboxybutanamido)cephalosporanate (recombinant mutant H57betaS/H70betaS/M165alphaS/I176betaS, pH 8.0, 37°C); Pseudomonas sp. [Conti 2014]
- 0.42 mM for adipyl-7-aminodesacetoxycephalosporanic acid (pH 7.5, 37°C, mutant enzyme N266S); Pseudomonas sp. [Otten 2002]
- 0.43 mM for glutaryl-7-aminocephalosporanic acid (mutant enzyme N266L); Pseudomonas sp. SY-77-1 [Otten 2004]
- 0.43 mM for glutaryl-GGGGGK (at 37°C, pH not specified in the publication); Pseudomonas sp. [Yin 2011]
- 0.46 mM for glutaryl-7-aminocephalosporanic acid; Pseudomonas sp. 130 [Li 1998]
- 0.47 mM for adipyl-7-aminodesacetoxycephalosporanic acid (mutant enzyme Y178H); Pseudomonas sp. [Otten 2007]
- 0.5 mM for glutaryl-7-aminocephalosporanic acid (at 37°C, pH not specified in the publication); Pseudomonas sp. [Yin 2011]
- 0.5 mM for glutaryl-7-aminocephalosporanic acid (pH 8.0, 30°C, wild-type enzyme); Pseudomonas sp. 130 [Mao 2004]
- 0.51 mM for adipyl-7-aminocephalosporanic acid (pH 7.5, 37°C, mutant enzyme F375A); Pseudomonas sp. SY-77-1 [Sio 2003]
- 0.52 mM for adipyl-7-aminodesacetoxycephalosporanic acid (pH 7.5, 37°C, mutant enzyme F229L); Pseudomonas sp. [Otten 2002]
- 0.54 mM for glutaryl-7-aminocephalosporanic acid (mutant enzyme N266G); Pseudomonas sp. SY-77-1 [Otten 2004]
- 0.59 mM for adipyl-7-aminodeacetoxycephalosporanic acid (mutant enzyme N266W); Pseudomonas sp. SY-77-1 [Otten 2004]
- 0.6 mM for (7R)-7-(4-carboxybutanamido)cephalosporanate (recombinant mutant H57betaS/H70betaS/L176betaK, pH 8.0, 37°C); Pseudomonas sp. [Conti 2014]
- 0.6 mM for adipyl-7-aminodeacetoxycephalosporanic acid (mutant enzyme N266F); Pseudomonas sp. SY-77-1 [Otten 2004]
- 0.6 mM for glutaryl-7-aminocephalosporanic acid (pH 7.5, 37°C, mutant enzyme F375R); Pseudomonas sp. SY-77-1 [Sio 2003]
- 0.62 mM for adipyl-7-aminodeacetoxycephalosporanic acid (mutant enzyme N266Q); Pseudomonas sp. SY-77-1 [Otten 2004]
- 0.62 mM for adipyl-7-aminodesacetoxycephalosporanic acid (mutant enzyme N266Q); Pseudomonas sp. [Otten 2007]
- 0.65 mM for adipyl-7-aminocephalosporanic acid (pH 7.5, 37°C, mutant enzyme F375M); Pseudomonas sp. SY-77-1 [Sio 2003]
- 0.65 mM for adipyl-7-aminodeacetoxycephalosporanic acid (mutant enzyme N266Y); Pseudomonas sp. SY-77-1 [Otten 2004]
- 0.65 mM for adipyl-7-aminodesacetoxycephalosporanic acid (mutant enzyme F375M); Pseudomonas sp. [Otten 2007]
- 0.67 mM for glutaryl-GDPPDLADQG (at 37°C, pH not specified in the publication); Pseudomonas sp. [Yin 2011]
- 0.7 mM for adipyl-7-aminocephalosporanic acid (pH 7.5, 37°C, mutant enzyme F375L); Pseudomonas sp. SY-77-1 [Sio 2003]
- 0.7 mM for adipyl-7-aminocephalosporanic acid (pH 7.5, 37°C, mutant enzyme F375Y); Pseudomonas sp. SY-77-1 [Sio 2003]
- 0.7 mM for adipyl-7-aminodesacetoxycephalosporanic acid (mutant enzyme F375L); Pseudomonas sp. [Otten 2007]
- 0.7 mM for adipyl-7-aminodesacetoxycephalosporanic acid (pH 7.5, 37°C, mutant enzyme M271V/Q291K/T374S); Pseudomonas sp. [Otten 2002]
- 0.7 mM for adipyl-7-aminodesacetoxycephalosporanic acid (wild type enzyme, at pH 8.0 and 25°C); Pseudomonas sp. [Rosini 2012]
- 0.7 mM for glutaryl-7-amino cephalosporanic acid (pH 8.0, 37°C, mutant enzyme H296S); Pseudomonas sp. [Pollegioni 2005]
- 0.7 mM for glutaryl-7-aminocephalosporanic acid (pH 7.5, 37°C, mutant enzyme F375K); Pseudomonas sp. SY-77-1 [Sio 2003]
- 0.7 mM for glutaryl-7-aminocephalosporanic acid (pH 7.5, 37°C, mutant enzyme F375Q); Pseudomonas sp. SY-77-1 [Sio 2003]
- 0.73 mM for glutaryl-alanyl-proline (at 37°C, pH not specified in the publication); Pseudomonas sp. [Yin 2011]
- 0.8 mM for adipyl-7-aminodeacetoxycephalosporanic acid (mutant enzyme N266C); Pseudomonas sp. SY-77-1 [Otten 2004]
- 0.8 mM for adipyl-7-aminodesacetoxycephalosporanic acid (wild type enzyme); Pseudomonas sp. [Otten 2007]
- 0.8 mM for glutaryl-7-aminocephalosporanic acid (pH 7.5, 37°C, mutant enzyme F375W); Pseudomonas sp. SY-77-1 [Sio 2003]
- 0.82 mM for adipyl-7-aminodesacetoxycephalosporanic acid (pH 7.5, 37°C, mutant enzyme F375L); Pseudomonas sp. [Otten 2002]
- 0.82 mM for glutaryl-7-aminocephalosporanic acid (pH 8.0, 30°C, beta-subunitmutant enzyme H23Q); Pseudomonas sp. 130 [Mao 2004]
- 0.83 mM for adipyl-7-aminocephalosporanic acid (pH 7.5, 37°C, mutant enzyme F375N); Pseudomonas sp. SY-77-1 [Sio 2003]
- 0.85 mM for glutaryl-glycyl-proline (at 37°C, pH not specified in the publication); Pseudomonas sp. [Yin 2011]
- 0.9 mM for adipyl-7-aminocephalosporanic acid (pH 7.5, 37°C, mutant enzyme F375H); Pseudomonas sp. SY-77-1 [Sio 2003]
- 0.9 mM for adipyl-7-aminocephalosporanic acid (pH 7.5, 37°C, mutant enzyme F375T); Pseudomonas sp. SY-77-1 [Sio 2003]
- 0.9 mM for glutaryl-7-amino cephalosporanic acid (pH 8.0, 37°C, mutant enzyme A215F); Pseudomonas sp. [Pollegioni 2005]
- 0.9 mM for glutaryl-7-amino cephalosporanic acid (pH 8.0, 37°C, mutant enzyme A215Y/H309S); Pseudomonas sp. [Pollegioni 2005]
- 0.96 mM for adipyl-7-aminodesacetoxycephalosporanic acid (pH 7.5, 37°C, wild-type enzyme); Pseudomonas sp. [Otten 2002]
- 0.99 mM for adipyl-7-aminocephalosporanic acid (pH 7.5, 37°C, mutant enzyme F375S); Pseudomonas sp. SY-77-1 [Sio 2003]
- 0.99 mM for adipyl-7-aminodeacetoxycephalosporanic acid (mutant enzyme N266S); Pseudomonas sp. SY-77-1 [Otten 2004]
- 1 mM for adipyl-7-aminocephalosporanic acid (pH 7.5, 37°C, wild-type enzyme); Pseudomonas sp. SY-77-1 [Sio 2003]
- 1 mM for adipyl-7-aminodeacetoxycephalosporanic acid (mutant enzyme N266L); Pseudomonas sp. SY-77-1 [Otten 2004]

Enzyme: EC 3.5.1.93: glutaryl-7-aminocephalosporanic-acid acylase.

References:
[Yamada 1996] Yamada, H.; Ishii, Y.; Noguchi, Y.; Miura, T.; Mori, T.; Saito, Y. Protein engineering of a cephalosporin C acylase (1996), Ann. N. Y. Acad. Sci., 799, 74-81.
[Zhang 2005] Zhang, W.; Liu, Y.; Zheng, H.; Yang, S.; Jiang, W. Improving the activity and stability of GL-7-ACA acylase CA130 by site-directed mutagenesis (2005), Appl. Environ. Microbiol., 71, 5290-5296.
[Sio 2003] Sio, C.F.; Otten, L.G.; Cool, R.H.; Quax, W.J. Analysis of a substrate specificity switch residue of cephalosporin acylase (2003), Biochem. Biophys. Res. Commun., 312, 755-760.
[Zhang 2004] Zhang, W.; Huang, X.; Zhao, G.; Jiang, W. Affinity labeled glutaryl-7-amino cephalosporanic acid acylase C130 can hydrolyze the inhibitor during crystallization (2004), Biochem. Biophys. Res. Commun., 313, 555-558.
[Ishiye 1992] Ishiye, M.; Niwa, M. Nucleotide sequence and expression in Escherichia coli of the cephalosporin acylase gene of a Pseudomonas strain (1992), Biochim. Biophys. Acta, 1132, 233-239.
[Lee 1998] Lee, Y.H.; Chang, T.S.; Liu, H.J.; Chu, W.S. An acidic glutaryl-7-aminocephalosporanic acid acylase from Pseudomonas nitroreducens (1998), Biotechnol. Appl. Biochem., 28, 113-118.
[Chen 1995] Chen, M.C.; Chen, L.L.; Lee, Y.H.; Wen, C.Y.; Chu, W.S. Screening and characterization of glutaryl-7-aminocephalosporanic acid acylase from Pseudomonas sp (1995), Biotechnol. Tech., 9, 859-862.
[Otten 2004] Otten, L.G.; Sio, C.F.; van der Sloot, A.M.; Cool, R.H.; Quax, W.J. Mutational analysis of a key residue in the substrate specificity of a cephalosporin acylase (2004), Chembiochem, 5, 820-825.
[Ishii 1995] Ishii, Y.; Saito, Y.; Fujimura, T.; Sasaki, H.; Noguchi, Y.; Yamada, H.; Niwa, M.; Shimomura, K. High-level production, chemical modification and site-directed mutagenesis of a cephalosporin C acylase from Pseudomonas strain N176 (1995), Eur. J. Biochem., 230, 773-778.
[Li 1999] Li, Y.; Chen, J.; Jiang, W.; Mao, X.; Zhao, G.; Wang, E. In vivo post-translational processing and subunit reconstitution of cephalosporin acylase from Pseudomonas sp. 130 (1999), Eur. J. Biochem., 262, 713-719.
[Huang 2002] Huang, X.; Zeng, R.; Ding, X.; Mao, X.; Ding, Y.; Rao, Z.; Xie, Y.; Jiang, W.; Zhao, G. Affinity alkylation of the Trp-B4 residue of the beta -subunit of the glutaryl 7-aminocephalosporanic acid acylase of Pseudomonas sp. 130 (2002), J. Biol. Chem., 277, 10256-10264.
[Otten 2002] Otten, L.G.; Sio, C.F.; Vrielink, J.; Cool, R.H.; Quax, W.J. Altering the substrate specificity of cephalosporin acylase by directed evolution of the beta-subunit (2002), J. Biol. Chem., 277, 42121-42127.
[Aramori 1992] Aramori, I.; Fukagawa, M.; Tsumura, M.; Iwami, M.; Ono, H.; Ishitani, Y.; Koji, H.; Kohsaka, M.; Ueda, Y.; Imanaka, H. Comparative characterization of new glutaryl 7-ACA and cephalosporin C acylases (1992), J. Ferment. Bioeng., 73, 185-192.
[Li 1998] Li, Y.; Jiang, W.; Yang, Y.; Zhao, G.; Wang, E. Overproduction and purification of glutaryl 7-amino cephalosporanic acid acylase (1998), Protein Expr. Purif., 12, 233-238.
[Mao 2004] Mao, X.; Wang, W.; Jiang, W.; Zhao, G.P. His23beta and Glu455beta of the Pseudomonas sp. 130 glutaryl-7-amino cephalosporanic acid acylase are crucially important for efficient autoproteolysis and enzymatic catalysis (2004), Protein J., 23, 197-204.
[Raimondi 2003] Raimondi, S.; Forti, L.; Monti, D.; Riva, S. Kinetic resolutions of racemic amines and alcohols catalyzed by an industrial glutaryl-7-aminocephalosporanic acid acylase with unexpected broad substrate specificity (2003), Tetrahedron Asymmetry, 14, 1091-1094.
[Yau 2006] Yau, M.H.; Wang, J.; Tsang, P.W.; Fong, W.P. J1 acylase, a glutaryl-7-aminocephalosporanic acid acylase from Bacillus laterosporus J1, is a member of the alpha/beta-hydrolase fold superfamily (2006), FEBS Lett., 580, 1465-1471.
[Pollegioni 2005] Pollegioni, L.; Lorenzi, S.; Rosini, E.; Marcone, G.L.; Molla, G.; Verga, R.; Cabri, W.; Pilone, M.S. Evolution of an acylase active on cephalosporin C (2005), Protein Sci., 14, 3064-3076.
[Sonawane 2006] Sonawane, V.C. Enzymatic modifications of cephalosporins by cephalosporin acylase and other enzymes (2006), Crit. Rev. Biotechnol., 26, 95-120.
[Otten 2007] Otten, L.G.; Sio, C.F.; Reis, C.R.; Koch, G.; Cool, R.H.; Quax, W.J. A highly active adipyl-cephalosporin acylase obtained via rational randomization (2007), FEBS J., 274, 5600-5610.
[Nupura 2008] Nupura, H.; Asmita, T.; Sharath, B.; Asmita, P. Media optimization for the production of cephalosporin C acylase from a novel bacterial source: Alcaligenes xylosoxidans MTCC *491 (2008), Res. J. Biotechnol., 3, 16-21.
[Volonte 2008] Volonte, F.; Marinelli, F.; Gastaldo, L.; Sacchi, S.; Pilone, M.S.; Pollegioni, L.; Molla, G. Optimization of glutaryl-7-aminocephalosporanic acid acylase expression in E. coli (2008), Protein Expr. Purif., 61, 131-137.
[Anandan 2010] Anandan, A.; Vallet, C.; Coyle, T.; Moustafa, I.M.; Vrielink, A. Crystallization and preliminary diffraction analysis of an engineered cephalosporin acylase (2010), Acta Crystallogr. Sect. F, 66, 808-810.
[Cho 2009] Cho, K.J.; Kim, J.K.; Lee, J.H.; Shin, H.J.; Park, S.S.; Kim, K.H. Structural features of cephalosporin acylase reveal the basis of autocatalytic activation (2009), Biochem. Biophys. Res. Commun., 390, 342-348.
[Zhu 2011] Zhu, X.; Luo, H.; Chang, Y.; Su, H.; Li, Q.; Yu, H.; Shen, Z. Characteristic of immobilized cephalosporin C acylase and its application in one-step enzymatic conversion of cephalosporin C to 7-aminocephalosporanic acid (2011), World J. Microbiol. Biotechnol., 27, 823-829.
[Yin 2011] Yin, J.; Deng, Z.; Zhao, G.; Huang, X. The N-terminal nucleophile serine of cephalosporin acylase executes the second autoproteolytic cleavage and acylpeptide hydrolysis (2011), J. Biol. Chem., 286, 24476-24486.
[Rosini 2012] Rosini, E.; Monelli, C.; Pollegioni, L.; Riva, S.; Monti, D. On the substrate preference of glutaryl acylases (2012), J. Mol. Catal. B, 76, 52-58.
[Luo 2014] Luo, H.; Zhao, H.; Chang, Y.; Wang, Q.; Yu, H.; Shen, Z. Oriented immobilization and characterization of a poly-lysine-tagged cephalosporin C acylase on glyoxyl agarose support (2014), Appl. Biochem. Biotechnol., 175, 2114-2123.
[Golden 2013] Golden, E.; Paterson, R.; Tie, W.; Anandan, A.; Flematti, G.; Molla, G.; Rosini, E.; Pollegioni, L.; Vrielink, A. Structure of a class III engineered cephalosporin acylase: Comparisons with class I acylase and implications for differences in substrate specificity and catalytic activity (2013), Biochem. J., 451, 217-226.
[Conti 2014] Conti, G.; Pollegioni, L.; Molla, G.; Rosini, E. Strategic manipulation of an industrial biocatalyst - evolution of a cephalosporin C acylase (2014), FEBS J., 281, 2443-2455.
[Wei 2015] Wei, Y.; Luo, H.; Chang, Y.; Yu, H.; Shen, Z. Reversible immobilization of cephalosporin C acylase on epoxy supports coated with polyethyleneimine (2015), Biocatal. Biotransform., 33, 250-259 .
[Ma 2015] Ma, X.; Su, E.; Deng, S.; Wei, D. An effective method for extraction of glutaryl-7-aminocephalosporanic acid acylase from recombinant E. coli cells (2015), Biotechnol. Bioprocess Eng., 20, 718-724 .
[Conti 2015] Conti, G.; Pollegioni, L.; Rosini, E. One-pot conversion of cephalosporin C by using an optimized two-enzyme process (2015), Catal. Sci. Technol., 5, 1854-1863 .
[Luo 2018] Luo, H.; Han, K.; Chang, Y.; Wang, Y.; Tong, S.; Nie, Z.; Wang, X.; Wei, Y.; Yu, H.; Shen, Z. Effects of inhibitors on the catalysis and immobilization of cephalosporin C acylase (2018), Chem. Biochem. Eng. Q., 32, 125-133 .
[Ferrario 2019] Ferrario, V.; Fischer, M.; Zhu, Y.; Pleiss, J. Modelling of substrate access and substrate binding to cephalosporin acylases (2019), Sci. Rep., 9, 12402 .